KMT2C (myeloid/lymphoid or mixed-lineage leukemia 3)
Signalling relations curated in SPIKE. Organism: Homo sapiens.

- Member of: MLL3/4-COMPASS (complex); MLLs (family)
- Interacts with: JUN (Y2H) [PMID 20936779]; MAPK14 (Y2H) [PMID 20936779]; AK1 (Y2H) [PMID 17145710, 17353931]